Megf8, Mgrn1 mouse PMID:32966817
Organism: Mus musculus
Type: Gene Ontology causal activity model
Gene products: Megf8, Mgrn1

Activities:
1. activity of Megf8 [PMID 32966817]
   is causally upstream of or within protein-containing complex assembly [PMID 32966817]
2. activity of Mgrn1 [PMID 32966817]
   is causally upstream of or within protein-containing complex assembly [PMID 32966817]
3. activity of Megf8 [PMID 32966817]
   is causally upstream of or within smoothened signaling pathway [PMID 32966817]
4. activity of Mgrn1 [PMID 32966817]
   is causally upstream of or within smoothened signaling pathway [PMID 32966817]
5. activity of Megf8 [PMID 32966817]
   is causally upstream of or within heart development [PMID 32966817]
6. activity of Mgrn1 [PMID 32966817]
   is causally upstream of or within heart development [PMID 32966817]
7. activity of Megf8 [PMID 32966817]
   is causally upstream of or within protein ubiquitination [PMID 32966817]
8. activity of Mgrn1 [PMID 32966817]
   is causally upstream of or within protein ubiquitination [PMID 32966817]
9. activity of Megf8 [PMID 32966817]
   is causally upstream of or within left/right pattern formation [PMID 32966817]
10. activity of Megf8 [PMID 32966817]
   is causally upstream of or within limb development [PMID 32966817]
11. activity of Megf8 (part of ubiquitin ligase complex) [PMID 32966817]
12. activity of Mgrn1 (part of ubiquitin ligase complex) [PMID 32966817]
13. protein binding, enabled by Megf8 (part of ubiquitin ligase complex) [PMID 32966817]
14. protein binding, enabled by Mgrn1 (part of ubiquitin ligase complex) [PMID 32966817]
15. ubiquitin protein ligase activity, enabled by Mgrn1 [PMID 32966817]
Other statements:
- Megf8
- Mgrn1
- molecular_function
- protein-containing complex assembly
- ubiquitin protein ligase activity